Taz1p (UniProt N1NWI7) (part 10 of 35)

Organism: Saccharomyces cerevisiae S288C

Reactions:
2-MLCL(16:0/16:0/16:0/0:0) => CL(12:0/16:1(9Z)/20:1(11Z)/20:1(11Z))
2-MLCL(16:0/16:0/16:0/0:0) => CL(12:0/16:1(9Z)/20:1(11Z)/20:1(13Z))
2-MLCL(16:0/16:0/16:0/0:0) => CL(12:0/16:1(9Z)/20:1(11Z)/22:0)
2-MLCL(16:0/16:0/16:0/0:0) => CL(12:0/16:1(9Z)/20:1(11Z)/22:1(11Z))
2-MLCL(16:0/16:0/16:0/0:0) => CL(12:0/16:1(9Z)/20:1(11Z)/22:1(9Z))
2-MLCL(16:0/16:0/16:0/0:0) => CL(12:0/16:1(9Z)/20:1(11Z)/24:0)
2-MLCL(16:0/16:0/16:0/0:0) => CL(12:0/16:1(9Z)/20:1(11Z)/24:1(11Z))
2-MLCL(16:0/16:0/16:0/0:0) => CL(12:0/16:1(9Z)/20:1(11Z)/24:1(9Z))
2-MLCL(16:0/16:0/16:0/0:0) => CL(12:0/16:1(9Z)/20:1(13Z)/20:1(11Z))
2-MLCL(16:0/16:0/16:0/0:0) => CL(12:0/16:1(9Z)/20:1(13Z)/20:1(13Z))
2-MLCL(16:0/16:0/16:0/0:0) => CL(12:0/16:1(9Z)/20:1(13Z)/22:0)
2-MLCL(16:0/16:0/16:0/0:0) => CL(12:0/16:1(9Z)/20:1(13Z)/22:1(11Z))
2-MLCL(16:0/16:0/16:0/0:0) => CL(12:0/16:1(9Z)/20:1(13Z)/22:1(9Z))
2-MLCL(16:0/16:0/16:0/0:0) => CL(12:0/16:1(9Z)/20:1(13Z)/24:0)
2-MLCL(16:0/16:0/16:0/0:0) => CL(12:0/16:1(9Z)/20:1(13Z)/24:1(11Z))
2-MLCL(16:0/16:0/16:0/0:0) => CL(12:0/16:1(9Z)/20:1(13Z)/24:1(9Z))
2-MLCL(16:0/16:0/16:0/0:0) => CL(12:0/16:1(9Z)/22:0/22:0)
2-MLCL(16:0/16:0/16:0/0:0) => CL(12:0/16:1(9Z)/22:0/22:1(11Z))
2-MLCL(16:0/16:0/16:0/0:0) => CL(12:0/16:1(9Z)/22:0/22:1(9Z))
2-MLCL(16:0/16:0/16:0/0:0) => CL(18:1(9Z)/18:1(9Z)/18:1(9Z)/18:1(11Z))
2-MLCL(16:0/16:0/16:0/0:0) => CL(12:0/16:1(9Z)/22:1(11Z)/22:1(11Z))
2-MLCL(16:0/16:0/16:0/0:0) => CL(12:0/16:1(9Z)/22:1(11Z)/22:1(9Z))
2-MLCL(16:0/16:0/16:0/0:0) => CL(12:0/16:1(9Z)/22:1(9Z)/22:1(11Z))
2-MLCL(16:0/16:0/16:0/0:0) => CL(12:0/16:1(9Z)/22:1(9Z)/22:1(9Z))
2-MLCL(16:0/16:0/16:0/0:0) => CL(12:0/18:0/12:0/18:0)
2-MLCL(18:0/18:0/18:0/0:0) => CL(12:0/18:0/18:0/18:0)
2-MLCL(12:0/18:0/18:0/0:0) => CL(12:0/18:0/18:0/18:1(11Z))
2-MLCL(12:0/18:0/18:0/0:0) => CL(12:0/18:0/18:0/18:1(9Z))
2-MLCL(18:0/18:0/20:0/0:0) => CL(12:0/18:0/18:0/20:0)
2-MLCL(12:0/18:0/18:0/0:0) => CL(12:0/18:0/18:0/20:1(11Z))
2-MLCL(12:0/18:0/18:0/0:0) => CL(12:0/18:0/18:0/20:1(13Z))
2-MLCL(12:0/18:0/18:0/0:0) => CL(12:0/18:0/18:0/22:0)
2-MLCL(12:0/18:0/18:0/0:0) => CL(12:0/18:0/18:0/22:1(11Z))
2-MLCL(12:0/18:0/18:0/0:0) => CL(12:0/18:0/18:0/22:1(9Z))
2-MLCL(12:0/18:0/18:0/0:0) => CL(12:0/18:0/18:0/24:0)
2-MLCL(12:0/18:0/18:0/0:0) => CL(12:0/18:0/18:0/24:1(11Z))
2-MLCL(12:0/18:0/18:0/0:0) => CL(12:0/18:0/18:0/24:1(9Z))
2-MLCL(16:0/16:0/16:0/0:0) => CL(12:0/18:0/18:1(11Z)/18:1(11Z))
2-MLCL(16:0/16:0/16:0/0:0) => CL(12:0/18:0/18:1(11Z)/18:1(9Z))
2-MLCL(16:0/16:0/16:0/0:0) => CL(12:0/18:0/18:1(11Z)/20:0)
2-MLCL(16:0/16:0/16:0/0:0) => CL(12:0/18:0/18:1(11Z)/20:1(11Z))
2-MLCL(16:0/16:0/16:0/0:0) => CL(12:0/18:0/20:1(11Z)/20:1(13Z))
2-MLCL(16:0/16:0/16:0/0:0) => CL(12:0/18:0/20:1(11Z)/22:0)
2-MLCL(16:0/16:0/16:0/0:0) => CL(12:0/18:0/20:1(11Z)/22:1(11Z))
2-MLCL(16:0/16:0/16:0/0:0) => CL(12:0/18:0/20:1(11Z)/22:1(9Z))
2-MLCL(16:0/16:0/16:0/0:0) => CL(12:0/18:0/20:1(13Z)/20:1(11Z))
2-MLCL(16:0/16:0/16:0/0:0) => CL(12:0/18:0/20:1(13Z)/20:1(13Z))
2-MLCL(16:0/16:0/16:0/0:0) => CL(12:0/18:0/20:1(13Z)/22:0)
2-MLCL(16:0/16:0/16:0/0:0) => CL(12:0/18:0/20:1(13Z)/22:1(11Z))
2-MLCL(16:0/16:0/16:0/0:0) => CL(12:0/18:0/20:1(13Z)/22:1(9Z))
2-MLCL(16:0/16:0/16:0/0:0) => CL(12:0/18:1(11Z)/12:0/18:1(11Z))
2-MLCL(16:0/16:0/16:0/0:0) => CL(12:0/18:1(11Z)/12:0/18:1(9Z))
2-MLCL(16:0/16:0/16:0/0:0) => CL(12:0/18:1(11Z)/18:1(11Z)/18:1(11Z))
2-MLCL(16:0/16:0/16:0/0:0) => CL(12:0/18:1(11Z)/18:1(11Z)/18:1(9Z))
2-MLCL(16:0/16:0/16:0/0:0) => CL(12:0/18:1(11Z)/18:1(11Z)/20:0)
2-MLCL(16:0/16:0/16:0/0:0) => CL(12:0/18:1(11Z)/18:1(11Z)/20:1(11Z))
2-MLCL(16:0/16:0/16:0/0:0) => CL(12:0/18:1(11Z)/18:1(11Z)/20:1(13Z))
2-MLCL(16:0/16:0/16:0/0:0) => CL(12:0/18:1(11Z)/18:1(11Z)/22:0)
2-MLCL(16:0/16:0/16:0/0:0) => CL(12:0/18:1(11Z)/18:1(11Z)/22:1(11Z))
2-MLCL(16:0/16:0/16:0/0:0) => CL(12:0/18:1(11Z)/18:1(11Z)/22:1(9Z))
2-MLCL(16:0/16:0/16:0/0:0) => CL(12:0/18:1(11Z)/18:1(11Z)/24:0)
2-MLCL(16:0/16:0/16:0/0:0) => CL(12:0/18:1(11Z)/18:1(11Z)/24:1(11Z))
2-MLCL(16:0/16:0/16:0/0:0) => CL(12:0/18:1(11Z)/18:1(11Z)/24:1(9Z))
2-MLCL(16:0/16:0/16:0/0:0) => CL(12:0/18:1(11Z)/18:1(9Z)/18:1(11Z))
2-MLCL(16:0/16:0/16:0/0:0) => CL(12:0/18:1(11Z)/18:1(9Z)/18:1(9Z))
2-MLCL(16:0/16:0/16:0/0:0) => CL(12:0/18:1(11Z)/18:1(9Z)/20:0)
2-MLCL(16:0/16:0/16:0/0:0) => CL(12:0/18:1(9Z)/12:0/18:1(9Z))
2-MLCL(16:0/16:0/16:0/0:0) => CL(12:0/18:1(9Z)/18:1(11Z)/18:1(11Z))
2-MLCL(16:0/16:0/16:0/0:0) => CL(12:0/18:1(9Z)/18:1(11Z)/18:1(9Z))
2-MLCL(16:0/16:0/16:0/0:0) => CL(12:0/18:1(9Z)/18:1(11Z)/20:0)
2-MLCL(16:0/16:0/16:0/0:0) => CL(12:0/18:1(9Z)/18:1(11Z)/20:1(11Z))
2-MLCL(16:0/16:0/16:0/0:0) => CL(12:0/18:1(9Z)/18:1(11Z)/20:1(13Z))
2-MLCL(16:0/16:0/16:0/0:0) => CL(12:0/18:1(9Z)/18:1(11Z)/22:0)
2-MLCL(16:0/16:0/16:0/0:0) => CL(12:0/18:1(9Z)/18:1(11Z)/22:1(11Z))
2-MLCL(16:0/16:0/16:0/0:0) => CL(12:0/18:1(9Z)/18:1(11Z)/22:1(9Z))
2-MLCL(16:0/16:0/16:0/0:0) => CL(12:0/18:1(9Z)/18:1(11Z)/24:0)
2-MLCL(16:0/16:0/16:0/0:0) => CL(12:0/18:1(9Z)/18:1(11Z)/24:1(11Z))
2-MLCL(16:0/16:0/16:0/0:0) => CL(12:0/18:1(9Z)/18:1(11Z)/24:1(9Z))
2-MLCL(16:0/16:0/16:0/0:0) => CL(12:0/18:1(9Z)/18:1(9Z)/18:1(11Z))
2-MLCL(16:0/16:0/16:0/0:0) => CL(12:0/18:1(9Z)/18:1(9Z)/18:1(9Z))
2-MLCL(16:0/16:0/16:0/0:0) => CL(12:0/18:1(9Z)/18:1(9Z)/20:0)
2-MLCL(16:0/16:0/16:0/0:0) => CL(12:0/18:1(9Z)/18:1(9Z)/20:1(11Z))
2-MLCL(16:0/16:0/16:0/0:0) => CL(12:0/18:1(9Z)/18:1(9Z)/20:1(13Z))
2-MLCL(16:0/16:0/16:0/0:0) => CL(12:0/18:1(9Z)/18:1(9Z)/22:0)
2-MLCL(16:0/16:0/16:0/0:0) => CL(12:0/18:1(9Z)/18:1(9Z)/22:1(11Z))
2-MLCL(16:0/16:0/16:0/0:0) => CL(12:0/18:1(9Z)/18:1(9Z)/22:1(9Z))
2-MLCL(16:0/16:0/16:0/0:0) => CL(12:0/18:1(9Z)/18:1(9Z)/24:0)
2-MLCL(16:0/16:0/16:0/0:0) => CL(12:0/18:1(9Z)/18:1(9Z)/24:1(11Z))
2-MLCL(16:0/16:0/16:0/0:0) => CL(12:0/18:1(9Z)/18:1(9Z)/24:1(9Z))
2-MLCL(16:0/16:0/16:0/0:0) => CL(12:0/18:1(9Z)/20:0/20:0)
2-MLCL(16:0/16:0/16:0/0:0) => CL(12:0/18:1(9Z)/20:0/20:1(11Z))
2-MLCL(16:0/16:0/16:0/0:0) => CL(12:0/18:1(9Z)/20:0/20:1(13Z))
2-MLCL(16:0/16:0/16:0/0:0) => CL(12:0/18:1(9Z)/20:0/22:0)
2-MLCL(16:0/16:0/16:0/0:0) => CL(12:0/18:1(9Z)/20:0/22:1(11Z))
2-MLCL(16:0/16:0/16:0/0:0) => CL(12:0/18:1(9Z)/20:0/22:1(9Z))
2-MLCL(16:0/16:0/16:0/0:0) => CL(12:0/18:1(9Z)/20:1(11Z)/20:1(11Z))
2-MLCL(16:0/16:0/16:0/0:0) => CL(12:0/18:1(9Z)/20:1(11Z)/20:1(13Z))
2-MLCL(16:0/16:0/16:0/0:0) => CL(12:0/18:1(9Z)/20:1(11Z)/22:0)
2-MLCL(16:0/16:0/16:0/0:0) => CL(12:0/18:1(9Z)/20:1(11Z)/22:1(11Z))
2-MLCL(16:0/16:0/16:0/0:0) => CL(12:0/18:1(9Z)/20:1(11Z)/22:1(9Z))
2-MLCL(16:0/16:0/16:0/0:0) => CL(12:0/18:1(9Z)/20:1(13Z)/20:1(11Z))
2-MLCL(16:0/16:0/16:0/0:0) => CL(12:0/18:1(9Z)/20:1(13Z)/20:1(13Z))
2-MLCL(16:0/16:0/16:0/0:0) => CL(12:0/18:1(9Z)/20:1(13Z)/22:0)
2-MLCL(16:0/16:0/16:0/0:0) => CL(12:0/18:1(9Z)/20:1(13Z)/22:1(11Z))
2-MLCL(16:0/16:0/16:0/0:0) => CL(12:0/18:1(9Z)/20:1(13Z)/22:1(9Z))
2-MLCL(16:0/16:0/16:0/0:0) => CL(12:0/20:0/12:0/20:0)
2-MLCL(12:0/20:0/20:0/0:0) => CL(12:0/20:0/20:0/20:0)
2-MLCL(12:0/20:0/20:0/0:0) => CL(12:0/20:0/20:0/20:1(11Z))
2-MLCL(12:0/20:0/20:0/0:0) => CL(12:0/20:0/20:0/20:1(13Z))
2-MLCL(16:0/16:0/16:0/0:0) => CL(12:0/20:0/20:1(11Z)/20:1(11Z))
2-MLCL(16:0/16:0/16:0/0:0) => CL(12:0/20:0/20:1(11Z)/20:1(13Z))
2-MLCL(16:0/16:0/16:0/0:0) => CL(12:0/20:0/20:1(13Z)/20:1(11Z))
2-MLCL(16:0/16:0/16:0/0:0) => CL(12:0/20:0/20:1(13Z)/20:1(13Z))
2-MLCL(16:0/16:0/16:0/0:0) => CL(12:0/20:1(11Z)/12:0/20:1(11Z))
2-MLCL(16:0/16:0/16:0/0:0) => CL(12:0/20:1(11Z)/12:0/20:1(13Z))
2-MLCL(16:0/16:0/16:0/0:0) => CL(12:0/20:1(11Z)/20:1(11Z)/20:1(11Z))
2-MLCL(16:0/16:0/16:0/0:0) => CL(12:0/20:1(11Z)/20:1(11Z)/20:1(13Z))
2-MLCL(16:0/16:0/16:0/0:0) => CL(12:0/20:1(11Z)/20:1(13Z)/20:1(11Z))
2-MLCL(16:0/16:0/16:0/0:0) => CL(12:0/20:1(11Z)/20:1(13Z)/20:1(13Z))
2-MLCL(16:0/16:0/16:0/0:0) => CL(12:0/20:1(13Z)/12:0/20:1(11Z))
2-MLCL(16:0/16:0/16:0/0:0) => CL(12:0/20:1(13Z)/12:0/20:1(13Z))
2-MLCL(16:0/16:0/16:0/0:0) => CL(12:0/20:1(13Z)/20:1(11Z)/20:1(11Z))
2-MLCL(16:0/16:0/16:0/0:0) => CL(12:0/20:1(13Z)/20:1(11Z)/20:1(13Z))
2-MLCL(16:0/16:0/16:0/0:0) => CL(12:0/20:1(13Z)/20:1(13Z)/20:1(11Z))
2-MLCL(16:0/16:0/16:0/0:0) => CL(12:0/20:1(13Z)/20:1(13Z)/20:1(13Z))
2-MLCL(16:0/16:0/16:0/0:0) => CL(12:0/22:0/12:0/22:0)
2-MLCL(16:0/16:0/16:0/0:0) => CL(12:0/22:1(11Z)/12:0/22:1(11Z))
2-MLCL(16:0/16:0/16:0/0:0) => CL(12:0/22:1(11Z)/12:0/22:1(9Z))
2-MLCL(16:0/16:0/16:0/0:0) => CL(12:0/22:1(9Z)/12:0/22:1(11Z))
2-MLCL(16:0/16:0/16:0/0:0) => CL(12:0/22:1(9Z)/12:0/22:1(9Z))
2-MLCL(16:0/16:0/16:0/0:0) => CL(12:0/23:1(11Z)/12:0/23:1(11Z))
2-MLCL(16:0/16:0/16:0/0:0) => CL(12:0/23:1(11Z)/12:0/23:1(9Z))
2-MLCL(16:0/16:0/16:0/0:0) => CL(12:0/23:1(9Z)/12:0/23:1(11Z))
2-MLCL(16:0/16:0/16:0/0:0) => CL(12:0/23:1(9Z)/12:0/23:1(9Z))
2-MLCL(16:0/16:0/16:0/0:0) => CL(12:0/24:0/12:0/24:0)
2-MLCL(16:0/16:0/16:0/0:0) => CL(12:0/24:1(11Z)/12:0/24:1(11Z))
2-MLCL(16:0/16:0/16:0/0:0) => CL(12:0/24:1(11Z)/12:0/24:1(9Z))
2-MLCL(16:0/16:0/16:0/0:0) => CL(12:0/24:1(9Z)/12:0/24:1(11Z))
2-MLCL(16:0/16:0/16:0/0:0) => CL(12:0/24:1(9Z)/12:0/24:1(9Z))
2-MLCL(14:0/14:0/16:0/0:0) => CL(14:0/14:0/14:0/16:0)
2-MLCL(14:0/14:0/18:0/0:0) => CL(14:0/14:0/14:0/18:0)
2-MLCL(14:0/14:0/14:0/0:0) => CL(14:0/14:0/14:0/18:1(11Z))
2-MLCL(14:0/14:0/18:1(9Z)/0:0) => CL(14:0/14:0/14:0/18:1(9Z))
2-MLCL(14:0/14:0/20:0/0:0) => CL(14:0/14:0/14:0/20:0)
2-MLCL(14:0/14:0/14:0/0:0) => CL(14:0/14:0/14:0/20:1(11Z))
2-MLCL(14:0/14:0/14:0/0:0) => CL(14:0/14:0/14:0/20:1(13Z))
2-MLCL(14:0/14:0/22:0/0:0) => CL(14:0/14:0/14:0/22:0)
2-MLCL(14:0/14:0/14:0/0:0) => CL(14:0/14:0/14:0/22:1(11Z))
2-MLCL(14:0/14:0/14:0/0:0) => CL(14:0/14:0/14:0/22:1(9Z))
2-MLCL(14:0/14:0/24:0/0:0) => CL(14:0/14:0/14:0/24:0)
2-MLCL(14:0/14:0/14:0/0:0) => CL(14:0/14:0/14:0/24:1(11Z))
2-MLCL(14:0/14:0/14:0/0:0) => CL(14:0/14:0/14:0/24:1(9Z))
2-MLCL(14:0/14:0/26:0/0:0) => CL(14:0/14:0/14:0/26:0)
2-MLCL(14:0/14:0/14:0/0:0) => CL(14:0/14:0/14:0/26:1(11Z))
2-MLCL(14:0/14:0/14:0/0:0) => CL(14:0/14:0/14:0/26:1(9Z))
2-MLCL(14:0/14:0/28:0/0:0) => CL(14:0/14:0/14:0/28:0)
2-MLCL(14:0/14:0/14:0/0:0) => CL(14:0/14:0/14:0/28:1(11Z))
2-MLCL(14:0/14:0/14:0/0:0) => CL(14:0/14:0/14:0/28:1(9Z))
2-MLCL(14:0/14:0/14:0/0:0) => CL(14:0/14:0/14:0/30:0)
2-MLCL(16:0/16:0/16:0/0:0) => CL(14:0/14:0/14:1(11Z)/18:0)
2-MLCL(16:0/16:0/16:0/0:0) => CL(14:0/14:0/14:1(11Z)/18:1(11Z))
2-MLCL(16:0/16:0/16:0/0:0) => CL(14:0/14:0/14:1(11Z)/18:1(9Z))
2-MLCL(16:0/16:0/16:0/0:0) => CL(14:0/14:0/14:1(11Z)/20:0)
2-MLCL(16:0/16:0/16:0/0:0) => CL(14:0/14:0/14:1(11Z)/20:1(11Z))
2-MLCL(16:0/16:0/16:0/0:0) => CL(14:0/14:0/14:1(11Z)/20:1(13Z))
2-MLCL(16:0/16:0/16:0/0:0) => CL(14:0/14:0/14:1(11Z)/22:0)
2-MLCL(16:0/16:0/16:0/0:0) => CL(14:0/14:0/14:1(11Z)/22:1(11Z))
2-MLCL(16:0/16:0/16:0/0:0) => CL(14:0/14:0/14:1(11Z)/22:1(9Z))
2-MLCL(16:0/16:0/16:0/0:0) => CL(14:0/14:0/14:1(11Z)/24:0)
2-MLCL(16:0/16:0/16:0/0:0) => CL(14:0/14:0/14:1(11Z)/24:1(11Z))
2-MLCL(16:0/16:0/16:0/0:0) => CL(14:0/14:0/14:1(11Z)/24:1(9Z))
2-MLCL(16:0/16:0/16:0/0:0) => CL(14:0/14:0/14:1(11Z)/26:0)
2-MLCL(16:0/16:0/16:0/0:0) => CL(14:0/14:0/14:1(11Z)/26:1(11Z))
2-MLCL(16:0/16:0/16:0/0:0) => CL(14:0/14:0/14:1(11Z)/26:1(9Z))
2-MLCL(16:0/16:0/16:0/0:0) => CL(14:0/14:0/14:1(11Z)/28:0)
2-MLCL(16:0/16:0/16:0/0:0) => CL(14:0/14:0/14:1(11Z)/28:1(11Z))
2-MLCL(16:0/16:0/16:0/0:0) => CL(14:0/14:0/14:1(11Z)/28:1(9Z))
2-MLCL(16:0/16:0/16:0/0:0) => CL(14:0/14:0/14:1(11Z)/30:0)
2-MLCL(14:0/14:1(9Z)/18:0/0:0) => CL(14:0/14:0/14:1(9Z)/18:0)
2-MLCL(14:0/14:0/14:1(9Z)/0:0) => CL(14:0/14:0/14:1(9Z)/18:1(11Z))
2-MLCL(14:0/14:1(9Z)/18:1(9Z)/0:0) => CL(14:0/14:0/14:1(9Z)/18:1(9Z))
2-MLCL(14:0/14:0/14:1(9Z)/0:0) => CL(14:0/14:0/14:1(9Z)/20:0)
2-MLCL(14:0/14:0/14:1(9Z)/0:0) => CL(14:0/14:0/14:1(9Z)/20:1(11Z))
2-MLCL(14:0/14:0/14:1(9Z)/0:0) => CL(14:0/14:0/14:1(9Z)/20:1(13Z))
2-MLCL(14:0/14:0/14:1(9Z)/0:0) => CL(14:0/14:0/14:1(9Z)/22:0)
2-MLCL(14:0/14:0/14:1(9Z)/0:0) => CL(14:0/14:0/14:1(9Z)/22:1(11Z))
2-MLCL(14:0/14:0/14:1(9Z)/0:0) => CL(14:0/14:0/14:1(9Z)/22:1(9Z))
2-MLCL(14:0/14:0/14:1(9Z)/0:0) => CL(14:0/14:0/14:1(9Z)/24:0)
2-MLCL(14:0/14:0/14:1(9Z)/0:0) => CL(14:0/14:0/14:1(9Z)/24:1(11Z))
2-MLCL(14:0/14:0/14:1(9Z)/0:0) => CL(14:0/14:0/14:1(9Z)/24:1(9Z))
2-MLCL(14:0/14:0/14:1(9Z)/0:0) => CL(14:0/14:0/14:1(9Z)/26:0)
2-MLCL(14:0/14:0/14:1(9Z)/0:0) => CL(14:0/14:0/14:1(9Z)/26:1(11Z))
2-MLCL(14:0/14:0/14:1(9Z)/0:0) => CL(14:0/14:0/14:1(9Z)/26:1(9Z))
2-MLCL(14:0/14:0/14:1(9Z)/0:0) => CL(14:0/14:0/14:1(9Z)/28:0)
2-MLCL(14:0/14:0/14:1(9Z)/0:0) => CL(14:0/14:0/14:1(9Z)/28:1(11Z))
2-MLCL(14:0/14:0/14:1(9Z)/0:0) => CL(14:0/14:0/14:1(9Z)/28:1(9Z))
2-MLCL(14:0/14:0/14:1(9Z)/0:0) => CL(14:0/14:0/14:1(9Z)/30:0)
2-MLCL(14:0/14:0/15:0/0:0) => CL(14:0/14:0/15:0/23:1(11Z))
2-MLCL(14:0/14:0/15:0/0:0) => CL(14:0/14:0/15:0/23:1(9Z))
2-MLCL(14:0/15:0/25:0/0:0) => CL(14:0/14:0/15:0/25:0)
2-MLCL(14:0/14:0/15:0/0:0) => CL(14:0/14:0/15:0/25:1(11Z))
2-MLCL(14:0/14:0/15:0/0:0) => CL(14:0/14:0/15:0/25:1(9Z))
2-MLCL(14:0/15:0/27:0/0:0) => CL(14:0/14:0/15:0/27:0)
2-MLCL(14:0/14:0/15:0/0:0) => CL(14:0/14:0/15:0/27:1(11Z))
2-MLCL(14:0/14:0/15:0/0:0) => CL(14:0/14:0/15:0/27:1(9Z))
2-MLCL(14:0/14:0/15:0/0:0) => CL(14:0/14:0/15:0/29:0)
2-MLCL(16:0/16:0/16:0/0:0) => CL(14:0/14:0/15:1(11Z)/23:1(11Z))
2-MLCL(16:0/16:0/16:0/0:0) => CL(14:0/14:0/15:1(11Z)/23:1(9Z))
2-MLCL(16:0/16:0/16:0/0:0) => CL(14:0/14:0/15:1(11Z)/25:0)
2-MLCL(16:0/16:0/16:0/0:0) => CL(14:0/14:0/15:1(11Z)/25:1(11Z))
2-MLCL(16:0/16:0/16:0/0:0) => CL(14:0/14:0/15:1(11Z)/25:1(9Z))
2-MLCL(16:0/16:0/16:0/0:0) => CL(14:0/14:0/15:1(11Z)/27:0)
2-MLCL(16:0/16:0/16:0/0:0) => CL(14:0/14:0/15:1(11Z)/27:1(11Z))
2-MLCL(16:0/16:0/16:0/0:0) => CL(14:0/14:0/15:1(11Z)/27:1(9Z))
2-MLCL(16:0/16:0/16:0/0:0) => CL(14:0/14:0/15:1(11Z)/29:0)
2-MLCL(14:0/14:0/15:1(9Z)/0:0) => CL(14:0/14:0/15:1(9Z)/23:1(11Z))
2-MLCL(14:0/14:0/15:1(9Z)/0:0) => CL(14:0/14:0/15:1(9Z)/23:1(9Z))
2-MLCL(14:0/14:0/15:1(9Z)/0:0) => CL(14:0/14:0/15:1(9Z)/25:0)
2-MLCL(14:0/14:0/15:1(9Z)/0:0) => CL(14:0/14:0/15:1(9Z)/25:1(11Z))
2-MLCL(14:0/14:0/15:1(9Z)/0:0) => CL(14:0/14:0/15:1(9Z)/25:1(9Z))
2-MLCL(14:0/14:0/15:1(9Z)/0:0) => CL(14:0/14:0/15:1(9Z)/27:0)
2-MLCL(14:0/14:0/15:1(9Z)/0:0) => CL(14:0/14:0/15:1(9Z)/27:1(11Z))
2-MLCL(14:0/14:0/15:1(9Z)/0:0) => CL(14:0/14:0/15:1(9Z)/27:1(9Z))
2-MLCL(14:0/14:0/15:1(9Z)/0:0) => CL(14:0/14:0/15:1(9Z)/29:0)
2-MLCL(14:0/14:0/16:0/0:0) => CL(14:0/14:0/16:0/16:1(11Z))
2-MLCL(14:0/16:0/16:1(9Z)/0:0) => CL(14:0/14:0/16:0/16:1(9Z))
2-MLCL(14:0/16:0/18:0/0:0) => CL(14:0/14:0/16:0/18:0)
2-MLCL(14:0/14:0/16:0/0:0) => CL(14:0/14:0/16:0/18:1(11Z))
2-MLCL(14:0/14:0/16:0/0:0) => CL(14:0/14:0/16:0/18:1(9Z))
2-MLCL(14:0/16:0/20:0/0:0) => CL(14:0/14:0/16:0/20:0)
2-MLCL(14:0/14:0/16:0/0:0) => CL(14:0/14:0/16:0/20:1(11Z))
2-MLCL(14:0/14:0/16:0/0:0) => CL(14:0/14:0/16:0/20:1(13Z))
2-MLCL(14:0/16:0/22:0/0:0) => CL(14:0/14:0/16:0/22:0)
2-MLCL(14:0/14:0/16:0/0:0) => CL(14:0/14:0/16:0/22:1(11Z))
2-MLCL(14:0/14:0/16:0/0:0) => CL(14:0/14:0/16:0/22:1(9Z))
2-MLCL(14:0/16:0/24:0/0:0) => CL(14:0/14:0/16:0/24:0)
2-MLCL(14:0/14:0/16:0/0:0) => CL(14:0/14:0/16:0/24:1(11Z))
2-MLCL(14:0/14:0/16:0/0:0) => CL(14:0/14:0/16:0/24:1(9Z))
2-MLCL(14:0/16:0/26:0/0:0) => CL(14:0/14:0/16:0/26:0)
2-MLCL(14:0/14:0/16:0/0:0) => CL(14:0/14:0/16:0/26:1(11Z))
2-MLCL(14:0/14:0/16:0/0:0) => CL(14:0/14:0/16:0/26:1(9Z))
2-MLCL(14:0/14:0/16:0/0:0) => CL(14:0/14:0/16:0/28:0)
2-MLCL(14:0/14:0/16:0/0:0) => CL(14:0/14:0/16:0/28:1(11Z))
2-MLCL(14:0/14:0/16:0/0:0) => CL(14:0/14:0/16:0/28:1(9Z))
2-MLCL(16:0/16:0/16:0/0:0) => CL(14:0/14:0/16:1(11Z)/18:0)
2-MLCL(16:0/16:0/16:0/0:0) => CL(14:0/14:0/16:1(11Z)/18:1(11Z))
2-MLCL(16:0/16:0/16:0/0:0) => CL(14:0/14:0/16:1(11Z)/18:1(9Z))
2-MLCL(16:0/16:0/16:0/0:0) => CL(14:0/14:0/16:1(11Z)/20:0)
2-MLCL(16:0/16:0/16:0/0:0) => CL(14:0/14:0/16:1(11Z)/20:1(11Z))
2-MLCL(16:0/16:0/16:0/0:0) => CL(14:0/14:0/16:1(11Z)/20:1(13Z))
2-MLCL(16:0/16:0/16:0/0:0) => CL(14:0/14:0/16:1(11Z)/22:0)
2-MLCL(16:0/16:0/16:0/0:0) => CL(14:0/14:0/16:1(11Z)/22:1(11Z))
2-MLCL(16:0/16:0/16:0/0:0) => CL(14:0/14:0/16:1(11Z)/22:1(9Z))
2-MLCL(16:0/16:0/16:0/0:0) => CL(14:0/14:0/16:1(11Z)/24:0)
2-MLCL(16:0/16:0/16:0/0:0) => CL(14:0/14:0/16:1(11Z)/24:1(11Z))
2-MLCL(16:0/16:0/16:0/0:0) => CL(14:0/14:0/16:1(11Z)/24:1(9Z))
2-MLCL(16:0/16:0/16:0/0:0) => CL(14:0/14:0/16:1(11Z)/26:0)
2-MLCL(16:0/16:0/16:0/0:0) => CL(14:0/14:0/16:1(11Z)/26:1(11Z))
2-MLCL(16:0/16:0/16:0/0:0) => CL(14:0/14:0/16:1(11Z)/26:1(9Z))
2-MLCL(16:0/16:0/16:0/0:0) => CL(14:0/14:0/16:1(11Z)/28:0)
2-MLCL(16:0/16:0/16:0/0:0) => CL(14:0/14:0/16:1(11Z)/28:1(11Z))
2-MLCL(16:0/16:0/16:0/0:0) => CL(14:0/14:0/16:1(11Z)/28:1(9Z))
2-MLCL(14:0/14:0/16:1(9Z)/0:0) => CL(14:0/14:0/16:1(9Z)/18:0)
2-MLCL(14:0/14:0/16:1(9Z)/0:0) => CL(14:0/14:0/16:1(9Z)/18:1(11Z))
2-MLCL(14:0/14:0/16:1(9Z)/0:0) => CL(14:0/14:0/16:1(9Z)/18:1(9Z))
2-MLCL(14:0/14:0/16:1(9Z)/0:0) => CL(14:0/14:0/16:1(9Z)/20:0)
2-MLCL(14:0/14:0/18:0/0:0) => CL(14:0/14:0/18:0/26:0)
2-MLCL(14:0/14:0/18:0/0:0) => CL(14:0/14:0/18:0/26:1(11Z))
2-MLCL(14:0/14:0/18:0/0:0) => CL(14:0/14:0/18:0/26:1(9Z))
2-MLCL(16:0/16:0/16:0/0:0) => CL(14:0/14:0/18:1(11Z)/20:0)
2-MLCL(16:0/16:0/16:0/0:0) => CL(14:0/14:0/18:1(11Z)/20:1(11Z))
2-MLCL(16:0/16:0/16:0/0:0) => CL(14:0/14:0/18:1(11Z)/20:1(13Z))
2-MLCL(16:0/16:0/16:0/0:0) => CL(14:0/14:0/18:1(11Z)/22:0)
2-MLCL(16:0/16:0/16:0/0:0) => CL(14:0/14:0/18:1(11Z)/22:1(11Z))
2-MLCL(16:0/16:0/16:0/0:0) => CL(14:0/14:0/18:1(11Z)/22:1(9Z))
2-MLCL(16:0/16:0/16:0/0:0) => CL(14:0/14:0/18:1(11Z)/24:0)
2-MLCL(16:0/16:0/16:0/0:0) => CL(14:0/14:0/18:1(11Z)/24:1(11Z))
2-MLCL(16:0/16:0/16:0/0:0) => CL(14:0/14:0/18:1(11Z)/24:1(9Z))
2-MLCL(16:0/16:0/16:0/0:0) => CL(14:0/14:0/18:1(11Z)/26:0)
2-MLCL(16:0/16:0/16:0/0:0) => CL(14:0/14:0/18:1(11Z)/26:1(11Z))
2-MLCL(16:0/16:0/16:0/0:0) => CL(14:0/14:0/18:1(11Z)/26:1(9Z))
2-MLCL(14:0/14:0/18:1(9Z)/0:0) => CL(14:0/14:0/18:1(9Z)/20:0)
2-MLCL(14:0/14:0/18:1(9Z)/0:0) => CL(14:0/14:0/18:1(9Z)/20:1(11Z))
2-MLCL(14:0/14:0/18:1(9Z)/0:0) => CL(14:0/14:0/18:1(9Z)/20:1(13Z))
2-MLCL(14:0/14:0/18:1(9Z)/0:0) => CL(14:0/14:0/18:1(9Z)/22:0)
2-MLCL(14:0/14:0/18:1(9Z)/0:0) => CL(14:0/14:0/18:1(9Z)/22:1(11Z))
2-MLCL(14:0/14:0/18:1(9Z)/0:0) => CL(14:0/14:0/18:1(9Z)/22:1(9Z))
2-MLCL(14:0/14:0/18:1(9Z)/0:0) => CL(14:0/14:0/18:1(9Z)/24:0)
2-MLCL(14:0/14:0/18:1(9Z)/0:0) => CL(14:0/14:0/18:1(9Z)/24:1(11Z))
2-MLCL(14:0/14:0/18:1(9Z)/0:0) => CL(14:0/14:0/18:1(9Z)/24:1(9Z))
2-MLCL(14:0/14:0/18:1(9Z)/0:0) => CL(14:0/14:0/18:1(9Z)/26:0)
2-MLCL(14:0/14:0/18:1(9Z)/0:0) => CL(14:0/14:0/18:1(9Z)/26:1(11Z))
2-MLCL(14:0/14:0/18:1(9Z)/0:0) => CL(14:0/14:0/18:1(9Z)/26:1(9Z))
2-MLCL(14:0/14:0/20:0/0:0) => CL(14:0/14:0/20:0/20:1(11Z))
2-MLCL(14:0/14:0/20:0/0:0) => CL(14:0/14:0/20:0/20:1(13Z))
2-MLCL(14:0/20:0/22:0/0:0) => CL(14:0/14:0/20:0/22:0)
2-MLCL(14:0/14:0/20:0/0:0) => CL(14:0/14:0/20:0/22:1(11Z))
2-MLCL(14:0/14:0/20:0/0:0) => CL(14:0/14:0/20:0/22:1(9Z))
2-MLCL(14:0/14:0/20:0/0:0) => CL(14:0/14:0/20:0/24:0)
2-MLCL(14:0/14:0/20:0/0:0) => CL(14:0/14:0/20:0/24:1(11Z))
2-MLCL(14:0/14:0/20:0/0:0) => CL(14:0/14:0/20:0/24:1(9Z))
2-MLCL(16:0/16:0/16:0/0:0) => CL(14:0/14:0/20:1(11Z)/22:0)
2-MLCL(16:0/16:0/16:0/0:0) => CL(14:0/14:0/20:1(11Z)/22:1(11Z))
2-MLCL(16:0/16:0/16:0/0:0) => CL(14:0/14:0/20:1(11Z)/22:1(9Z))
2-MLCL(16:0/16:0/16:0/0:0) => CL(14:0/14:0/20:1(11Z)/24:0)
2-MLCL(16:0/16:0/16:0/0:0) => CL(14:0/14:0/20:1(11Z)/24:1(11Z))
2-MLCL(16:0/16:0/16:0/0:0) => CL(14:0/14:0/20:1(11Z)/24:1(9Z))
2-MLCL(16:0/16:0/16:0/0:0) => CL(14:0/14:0/20:1(13Z)/22:0)
2-MLCL(16:0/16:0/16:0/0:0) => CL(14:0/14:0/20:1(13Z)/22:1(11Z))
2-MLCL(16:0/16:0/16:0/0:0) => CL(14:0/14:0/20:1(13Z)/22:1(9Z))
2-MLCL(16:0/16:0/16:0/0:0) => CL(14:0/14:0/20:1(13Z)/24:0)
2-MLCL(16:0/16:0/16:0/0:0) => CL(14:0/14:0/20:1(13Z)/24:1(11Z))
2-MLCL(16:0/16:0/16:0/0:0) => CL(14:0/14:0/20:1(13Z)/24:1(9Z))
2-MLCL(14:0/14:0/22:0/0:0) => CL(14:0/14:0/22:0/22:1(11Z))
2-MLCL(14:0/14:0/22:0/0:0) => CL(14:0/14:0/22:0/22:1(9Z))
2-MLCL(16:0/16:0/16:0/0:0) => CL(14:0/14:1(11Z)/14:1(11Z)/18:0)
2-MLCL(16:0/16:0/16:0/0:0) => CL(14:0/14:1(11Z)/14:1(11Z)/18:1(11Z))
2-MLCL(16:0/16:0/16:0/0:0) => CL(14:0/14:1(11Z)/14:1(11Z)/18:1(9Z))
2-MLCL(16:0/16:0/16:0/0:0) => CL(14:0/14:1(11Z)/14:1(11Z)/20:0)
2-MLCL(16:0/16:0/16:0/0:0) => CL(14:0/14:1(11Z)/14:1(11Z)/20:1(11Z))
2-MLCL(16:0/16:0/16:0/0:0) => CL(14:0/14:1(11Z)/14:1(11Z)/20:1(13Z))
2-MLCL(16:0/16:0/16:0/0:0) => CL(14:0/14:1(11Z)/14:1(11Z)/22:0)
2-MLCL(16:0/16:0/16:0/0:0) => CL(14:0/14:1(11Z)/14:1(11Z)/22:1(11Z))
2-MLCL(16:0/16:0/16:0/0:0) => CL(14:0/14:1(11Z)/14:1(11Z)/22:1(9Z))
2-MLCL(16:0/16:0/16:0/0:0) => CL(14:0/14:1(11Z)/14:1(11Z)/24:0)
2-MLCL(16:0/16:0/16:0/0:0) => CL(14:0/14:1(11Z)/14:1(11Z)/24:1(11Z))
2-MLCL(16:0/16:0/16:0/0:0) => CL(14:0/14:1(11Z)/14:1(11Z)/24:1(9Z))
2-MLCL(16:0/16:0/16:0/0:0) => CL(14:0/14:1(11Z)/14:1(11Z)/26:0)
2-MLCL(16:0/16:0/16:0/0:0) => CL(14:0/14:1(11Z)/14:1(11Z)/26:1(11Z))
2-MLCL(16:0/16:0/16:0/0:0) => CL(14:0/14:1(11Z)/14:1(11Z)/26:1(9Z))
2-MLCL(16:0/16:0/16:0/0:0) => CL(14:0/14:1(11Z)/14:1(11Z)/28:0)
2-MLCL(16:0/16:0/16:0/0:0) => CL(14:0/14:1(11Z)/14:1(11Z)/28:1(11Z))
2-MLCL(16:0/16:0/16:0/0:0) => CL(14:0/14:1(11Z)/14:1(11Z)/28:1(9Z))
2-MLCL(16:0/16:0/16:0/0:0) => CL(14:0/14:1(11Z)/14:1(11Z)/30:0)
2-MLCL(16:0/16:0/16:0/0:0) => CL(14:0/14:1(11Z)/14:1(9Z)/18:0)
2-MLCL(16:0/16:0/16:0/0:0) => CL(14:0/14:1(11Z)/14:1(9Z)/18:1(11Z))
2-MLCL(16:0/16:0/16:0/0:0) => CL(14:0/14:1(11Z)/14:1(9Z)/18:1(9Z))
2-MLCL(16:0/16:0/16:0/0:0) => CL(14:0/14:1(11Z)/14:1(9Z)/20:0)
2-MLCL(16:0/16:0/16:0/0:0) => CL(14:0/14:1(11Z)/14:1(9Z)/20:1(11Z))
2-MLCL(16:0/16:0/16:0/0:0) => CL(14:0/14:1(11Z)/14:1(9Z)/20:1(13Z))
2-MLCL(16:0/16:0/16:0/0:0) => CL(14:0/14:1(11Z)/14:1(9Z)/22:0)
2-MLCL(16:0/16:0/16:0/0:0) => CL(14:0/14:1(11Z)/14:1(9Z)/22:1(11Z))
2-MLCL(16:0/16:0/16:0/0:0) => CL(14:0/14:1(11Z)/14:1(9Z)/22:1(9Z))
2-MLCL(16:0/16:0/16:0/0:0) => CL(14:0/14:1(11Z)/14:1(9Z)/24:0)
2-MLCL(16:0/16:0/16:0/0:0) => CL(14:0/14:1(11Z)/14:1(9Z)/24:1(11Z))
2-MLCL(16:0/16:0/16:0/0:0) => CL(14:0/14:1(11Z)/14:1(9Z)/24:1(9Z))
2-MLCL(16:0/16:0/16:0/0:0) => CL(14:0/14:1(11Z)/14:1(9Z)/26:0)
2-MLCL(16:0/16:0/16:0/0:0) => CL(14:0/14:1(11Z)/14:1(9Z)/26:1(11Z))
2-MLCL(16:0/16:0/16:0/0:0) => CL(14:0/14:1(11Z)/14:1(9Z)/26:1(9Z))
2-MLCL(16:0/16:0/16:0/0:0) => CL(14:0/14:1(11Z)/14:1(9Z)/28:0)
2-MLCL(16:0/16:0/16:0/0:0) => CL(14:0/14:1(11Z)/14:1(9Z)/28:1(11Z))
2-MLCL(16:0/16:0/16:0/0:0) => CL(14:0/14:1(11Z)/14:1(9Z)/28:1(9Z))
2-MLCL(16:0/16:0/16:0/0:0) => CL(14:0/14:1(11Z)/14:1(9Z)/30:0)
2-MLCL(16:0/16:0/16:0/0:0) => CL(14:0/14:1(11Z)/15:0/23:1(11Z))
2-MLCL(16:0/16:0/16:0/0:0) => CL(14:0/14:1(11Z)/15:0/23:1(9Z))
2-MLCL(16:0/16:0/16:0/0:0) => CL(14:0/14:1(11Z)/15:0/25:0)
2-MLCL(16:0/16:0/16:0/0:0) => CL(14:0/14:1(11Z)/15:0/25:1(11Z))
2-MLCL(16:0/16:0/16:0/0:0) => CL(14:0/14:1(11Z)/15:0/25:1(9Z))
2-MLCL(16:0/16:0/16:0/0:0) => CL(14:0/14:1(11Z)/15:0/27:0)
2-MLCL(16:0/16:0/16:0/0:0) => CL(14:0/14:1(11Z)/15:0/27:1(11Z))
2-MLCL(16:0/16:0/16:0/0:0) => CL(14:0/14:1(11Z)/15:0/27:1(9Z))
2-MLCL(16:0/16:0/16:0/0:0) => CL(14:0/14:1(11Z)/15:0/29:0)
2-MLCL(16:0/16:0/16:0/0:0) => CL(14:0/14:1(11Z)/15:1(11Z)/23:1(11Z))
2-MLCL(16:0/16:0/16:0/0:0) => CL(14:0/14:1(11Z)/15:1(11Z)/23:1(9Z))
2-MLCL(16:0/16:0/16:0/0:0) => CL(14:0/14:1(11Z)/15:1(11Z)/25:0)
2-MLCL(16:0/16:0/16:0/0:0) => CL(14:0/14:1(11Z)/15:1(11Z)/25:1(11Z))
2-MLCL(16:0/16:0/16:0/0:0) => CL(14:0/14:1(11Z)/15:1(11Z)/25:1(9Z))
2-MLCL(16:0/16:0/16:0/0:0) => CL(14:0/14:1(11Z)/15:1(11Z)/27:0)
2-MLCL(16:0/16:0/16:0/0:0) => CL(14:0/14:1(11Z)/15:1(11Z)/27:1(11Z))
2-MLCL(16:0/16:0/16:0/0:0) => CL(14:0/14:1(11Z)/15:1(11Z)/27:1(9Z))
2-MLCL(16:0/16:0/16:0/0:0) => CL(14:0/14:1(11Z)/15:1(11Z)/29:0)
2-MLCL(16:0/16:0/16:0/0:0) => CL(14:0/14:1(11Z)/15:1(9Z)/23:1(11Z))
2-MLCL(16:0/16:0/16:0/0:0) => CL(14:0/14:1(11Z)/15:1(9Z)/23:1(9Z))
2-MLCL(16:0/16:0/16:0/0:0) => CL(14:0/14:1(11Z)/15:1(9Z)/25:0)
2-MLCL(16:0/16:0/16:0/0:0) => CL(14:0/14:1(11Z)/15:1(9Z)/25:1(11Z))
2-MLCL(16:0/16:0/16:0/0:0) => CL(14:0/14:1(11Z)/15:1(9Z)/25:1(9Z))
2-MLCL(16:0/16:0/16:0/0:0) => CL(14:0/14:1(11Z)/15:1(9Z)/27:0)
2-MLCL(16:0/16:0/16:0/0:0) => CL(14:0/14:1(11Z)/15:1(9Z)/27:1(11Z))
2-MLCL(16:0/16:0/16:0/0:0) => CL(14:0/14:1(11Z)/15:1(9Z)/27:1(9Z))
2-MLCL(16:0/16:0/16:0/0:0) => CL(14:0/14:1(11Z)/15:1(9Z)/29:0)
2-MLCL(16:0/16:0/16:0/0:0) => CL(14:0/14:1(11Z)/16:0/16:0)
2-MLCL(16:0/16:0/16:0/0:0) => CL(14:0/14:1(11Z)/16:0/16:1(11Z))